# cyclic nucleotide gated channel alpha 4
KEGG ortholog K04951
Symbol: CNGA4

Pathways
* cAMP signaling pathway (map04024)
* Olfactory transduction (map04740)

Functional classification
* KEGG Orthology (KO) > Brite Hierarchies > Protein families: signaling and cellular processes > Ion channels
* Ion channels > Voltage-gated cation channels > Cyclic nucleotide-gated channel (CNG)

Genes in model organisms
* Homo sapiens (human): CNGA4
* Mus musculus (house mouse): Cnga4
* Rattus norvegicus (rat): Cnga4
* Danio rerio (zebrafish): cnga4

Cross-references
* GO: 0005221
* TC: 1.A.1.5.4

References
* Munger SD et al. Central role of the CNGA4 channel subunit in Ca2+-calmodulin-dependent odor adaptation. Science 294:2172-5 (2001) doi:10.1126/science.1063224
